Organism: Pseudomonas putida (strain ATCC 700007 / DSM 6899 / JCM 31910 / BCRC 17059 / LMG 24140 / F1)

Sub-pathway: XMP from xanthine
Step 1 of 1: Xanthine phosphoribosyltransferase, gene xpt (Pput_5175), UniProt A5WAY3, EC 2.4.2.22
  XMP + diphosphate = xanthine + 5-phospho-alpha-D-ribose 1-diphosphate [RHEA:10800]
  Location: Cytoplasm
  Function: Converts the preformed base xanthine, a product of nucleic acid breakdown, to xanthosine 5'-monophosphate (XMP), so it can be reused for RNA or DNA synthesis.
  Evidence for the pathway: by sequence model

Pathway: XMP biosynthesis via salvage pathway (purine metabolism) in Pseudomonas putida (strain ATCC 700007 / DSM 6899 / JCM 31910 / BCRC 17059 / LMG 24140 / F1).
